Automatic matches of the figure's words to Homo sapiens gene names (unchecked): NGF, GRB2, CDC42

Caption: Proposed mechanism for FK506-potentiated neurite outgrowth. TrkA activation by NGF leads to activation of multiple signaling pathways, including Ras/Raf/MAPK. FK506 interacts with constituents of the mature steroid receptor complex (HSP90 via FKBP52; ), which putatively enhances the Ras/Raf/MAPK signaling pathway. Line patterns indicate results from our experiments. Hashed arrows are putative links; thin arrows indicate pathways established by other studies ().
Paper: FK506 potentiates NGF-induced neurite outgrowth via the Ras/Raf/MAP kinase pathway. Raymond D Price, et al. Br J Pharmacol. 2003 Nov;140(5):825-829. PMC1574111, F3
Pathway figure: Proposed mechanism for FK506-potentiated neurite outgrowth
